Enzyme: MAP3K9 (mitogen-activated protein kinase kinase kinase 9)
Organism: Homo sapiens
Source: iPTMnet

Substrates (phosphorylation sites) (1):
- MAP3K9 (mitogen-activated protein kinase kinase kinase 9): T312 (HPRD); S308 (neXtProt); T304 (neXtProt); T305 (neXtProt); T312 (neXtProt); S308 (UniProt); T304 (UniProt); T305 (UniProt); T312 (UniProt); PMID 15610029
